Pathway: pyruvate fermentation to lactate
Organism: Paranotothenia magellanica (Maori cod) (Gadus magellanicus)

Class: Fermentation

Sub-pathway: (S)-lactate from pyruvate
Step 1 of 1: L-lactate dehydrogenase A chain, gene ldha, UniProt O93543, EC 1.1.1.27
  (S)-lactate + NAD(+) <=> pyruvate + NADH + H(+) [RHEA:23444]
  Location: Cytoplasm
  Function: Interconverts simultaneously and stereospecifically pyruvate and lactate with concomitant interconversion of NADH and NAD(+).
  Evidence for the pathway: by similarity
